alanylproline-4-nitroanilide
Rattus norvegicus, Comparative Toxicogenomics Database, MeSH C083013

Interactions in context:
- DPP4 protein results in increased cleavage of alanylproline-4-nitroanilide (PMID 19188489)
- DPP7 protein results in increased cleavage of alanylproline-4-nitroanilide (PMID 19188489)
- UAMC00039 inhibits the reaction [DPP7 protein results in increased cleavage of alanylproline-4-nitroanilide] (PMID 19188489)
- [DPP8 protein co-treated with DPP9 protein] results in increased cleavage of alanylproline-4-nitroanilide (PMID 19188489)
- UAMC00132 inhibits the reaction [[DPP8 protein co-treated with DPP9 protein] results in increased cleavage of alanylproline-4-nitroanilide] (PMID 19188489)
